Reactions with no subsystem in an organism that the file does not name (part 1 of 2)
Subsystem of OptFlux repository model iCyc792, a genome-scale metabolic model of an organism that the file does not name. It holds 296 reactions and 173 genes.

- 2-Oxoglutarate + 4-Hydroxy-L-glutamate → L-Glutamate + 4-Hydroxy-2-oxoglutarate in the cytosol. L-erythro-4-Hydroxyglutamate:2-oxoglutarate aminotransferase (EC 2.6.1.1), encoded by PCC7424_0436 or PCC7424_4784.
- NADH + L-Glutamyl 5-phosphate → NAD + Phosphate + L-Glutamate5-semialdehyde in the cytosol. glutamate-5-semialdehyde dehydrogenase (EC 1.2.1.41), encoded by (PCC7424_2590) or (PCC7424_3264).
- H2O + NADP + L-Glutamate5-semialdehyde → L-Glutamate + 2 H+ + NADPH in the cytosol. D1-pyrroline-5-carboxylate dehydrogenase, mitochondrial (EC 1.5.1.12), encoded by PCC7424_1002.
- H+ + H2CO3 ⇌ H2O + CO2 in the carboxysome. Carbonic acid hydro-lyase (EC 4.2.1.1), encoded by PCC7424_4953 or PCC7424_1098.
- Citrate ⇌ Isocitrate in the cytosol. citrate hydro-lyase (EC 4.2.1.3), encoded by PCC7424_3213.
- S-Adenosyl-L-methionine + Cytosine ⇌ H+ + S-Adenosyl-homocysteine + 5-Methylcytosine in the cytosol. cytosine 5-methyltransferase (EC 2.1.1.37), encoded by PCC7424_2695 or PCC7424_4262.
- 2 S-Adenosyl-L-methionine + Cobalt-precorrin 6B ⇌ H+ + CO2 + 2 S-Adenosyl-homocysteine + Cobalt-precorrin 8 in the cytosol. precorrin-6Y C5,15-methyltransferase (decarboxylating) (EC 2.1.1.132), encoded by PCC7424_5061.
- H2O + S-Adenosyl-L-methionine + Cobalt-precorrin 5 ⇌ 2 H+ + S-Adenosyl-homocysteine + Acetaldehyde + Cobalt-precorrin 6 in the cytosol. precorrin-5 C1-methyltransferase (EC 2.1.1.-), encoded by PCC7424_3791 or PCC7424_2090 or PCC7424_5223 or PCC7424_0878 or PCC7424_0747.
- S-Adenosyl-L-methionine + tRNA guanine ⇌ S-Adenosyl-homocysteine + tRNA containing N7-methylguanine in the cytosol. S-Adenosyl-L-methionine:tRNA (guanine-N7-)-methyltransferase (EC 2.1.1.33), encoded by PCC7424_4159.
- O2 + H+ + NADPH + hexadecanoyl-acp → 2 H2O + NADP + Hexadecenoyl-ACP in the cytosol. Hexadecanoyl-ACP desaturase (n-C16:0ACP -> n-C16:1ACP) (EC 1.14.19.2), encoded by PCC7424_5567 or PCC7424_3349.
- Hexadecenoyl-ACP + 1-hexadec-9-enoyl-sn-glycerol 3-phosphate → ACP + 1,2-dihexadec-9-enoyl-sn-glycerol 3-phosphate in the cytosol. 1-hexadec-7-enoyl-sn-glycerol 3-phosphate O-acyltransferase (n-C16:1) (EC 2.3.1.51), encoded by PCC7424_0458.
- CoA + Myristoyl-ACP ⇌ ACP + Myristoyl-CoA in the cytosol. tetradecanoyl-ACP:[acyl-carrier-protein] transferase (EC 2.3.1.1), encoded by PCC7424_3560 and PCC7424_4794.
- Glycerol-3-phosphate + Myristoyl-CoA → CoA + 1-tetradecanoyl-sn-glycerol 3-phosphate in the cytosol. myristoyl-glycerol-3-phosphate O-acyltransferase (EC 2.3.1.15), encoded by PCC7424_1042 and PCC7424_5082.
- Myristoyl-ACP + 1-tetradecanoyl-sn-glycerol 3-phosphate → ACP + 1,2-ditetradecanoyl-sn-glycerol 3-phosphate in the cytosol. 1-tetradecanoyl-sn-glycerol 3-phosphate O-acyltransferase (n-C14:0) (EC 2.3.1.51), encoded by PCC7424_0458.
- H+ + ACP + UDP-2,3-bis(3-hydroxytetradecanoyl)glucosamine ⇌ HMA + UDP-3-O-(beta-hydroxymyristoyl)-D-glucosamine in the cytosol. UDP-2,3-bis(3-hydroxytetradecanoyl)glucosamine  acyl transferase, encoded by PCC7424_3493.
- CTP + 1,2-ditetradecanoyl-sn-glycerol 3-phosphate ⇌ PPi + CDP-1,2-ditetradecanoylglycerol in the cytosol. CDP-diacylglycerol synthetase (n-C14:0) (EC 2.7.7.41), encoded by PCC7424_3431.
- Glycerol-3-phosphate + CDP-1,2-ditetradecanoylglycerol ⇌ CMP + Phosphatidylglycerophosphate ditetradecanoyl in the cytosol. Phosphatidylglycerol synthase (n-C14:0) (EC 2.7.8.5), encoded by PCC7424_2757.
- H2O + Phosphatidylglycerophosphate ditetradecanoyl → H+ + Phosphate + Phosphatidylglycerol ditetradecanoyl in the cytosol. phosphatidylglycerol phosphate phosphatase (n-C14:0) (EC 3.1.3.27), encoded by PCC7424_3568.
- 30 H2O + 0.01592 NAD + 0.0005083 NADH + 30.1208 ATP + 0.001715 AMP + 1.286e-05 NADP + 0.0007349 NADPH + 0.14358 L-Alanyl-tRNA + 0.0727646 Asn-tRNA(Asn) + 0.0742772 L-Aspartyl-tRNA(Asp) + 0.01531 UDP-glucose + 0.120776 UTP + 0.033728 TTP + 0.003736 Acetyl-CoA + 0.008573 CoA + 0.0504848 L-Arginyl-tRNA + 0.0765566 L-Prolyl-tRNA(Pro) + 0.001041 FAD + 0.001408 Succinyl-CoA + 0.0160947 L-Cysteinyl-tRNA(Cys) + 0.0260067 L-Methionyl-tRNA + 0.001076 10-Formyltetrahydrofolate + 0.074024 GTP + 0.001076 5-10-Methylenetetrahydrofolate + 0.0695168 Gln-tRNA(Gln) + 0.0878717 L-Glutamyl-tRNA-Glu + 0.166772 Glycyl-tRNA(Gly) + 0.118381 L-Seryl-tRNA(Ser) + 0.0942921 L-Threonyl-tRNA(Thr) + 0.0238794 L-Histidyl-tRNA(His) + 0.074024 CTP + 0.000108673 1,2-Diacyl-3-beta-D-galactosyl-sn-glycerol (n-C14) + 2.2416e-05 Digalactosyl-diacylglycerol(n-C14) + 0.000999789 1,2-Diacyl-3-beta-D-galactosyl-sn-glycerol (n-C16) + 0.000206227 Digalactosyl-diacylglycerol(n-C16) + 0.000152142 1,2-Diacyl-3-beta-D-galactosyl-sn-glycerol (n-C16:1) + 3.13824e-05 Digalactosyl-diacylglycerol(n-C16:1) + 2.17345e-05 1,2-Diacyl-3-beta-D-galactosyl-sn-glycerol (n-C18:0) + 4.4832e-06 Digalactosyl-diacylglycerol(n-C18:0) + 8.69382e-05 1,2-Diacyl-3-beta-D-galactosyl-sn-glycerol (n-C18:1) + 1.79328e-05 Digalactosyl-diacylglycerol(n-C18:1) + 0.000108673 1,2-Diacyl-3-beta-D-galactosyl-sn-glycerol (n-C18:2) + 2.2416e-05 Digalactosyl-diacylglycerol(n-C18:2) + 0.000695505 1,2-Diacyl-3-beta-D-galactosyl-sn-glycerol (n-C18:3) + 0.000143462 Digalactosyl-diacylglycerol(n-C18:3) + 2.97684e-05 Phosphatidylglycerol (dioctadec-9-12-dienoyl, n-C18:2) + 0.000190518 Phosphatidylglycerol (dioctadec-9-12-15-trienoyl, n-C18:3) + 2.97684e-05 Phosphatidylglycerol ditetradecanoyl + 0.00027387 Phosphatidylglycerol dihexadecanoyl + 4.16758e-05 Phosphatidylglycerol dihexadec-9-enoyl + 5.95369e-06 Phosphatidylglycerol dioctadecanoyl + 2.38147e-05 Phosphatidylglycerol dioctadec-11-enoyl + 0.0746985 L-Lysyl-tRNA + 0.292671 dTDP-rhamnose + 0.000580869 Chlorophyll a + 0.000308517 (3Z)-Phycocyanobilin + 0.033728 dATP + 0.020672 dCTP + 0.020672 dGTP + 0.4114 Glycogen + 0.0354079 L-Tyrosyl-tRNA(Tyr) + 0.0488713 L-Phenylalanyl-tRNA(Phe) + 0.013654 L-Tryptophanyl-tRNA(Trp) + 0.111643 L-Isoleucyl-tRNA(Ile) + 0.164565 L-Leucyl-tRNA + 0.101207 L-Valyl-tRNA(Val) + 0.000657139 beta-Carotene + 0.000310088 Zeaxanthin + 0.000232391 (3R,2'S)-Myxol 2'-(2,4-di-O-methyl-alpha-L-fucoside) + 0.08798 Cyanophycin dimer + 1.84708e-05 Sulfoquinovosyldiacylglycerol (n-C14:0) + 0.000169931 Sulfoquinovosyldiacylglycerol (n-C16:0) + 2.58591e-05 Sulfoquinovosyldiacylglycerol (n-C16:1) + 3.69415e-06 Sulfoquinovosyldiacylglycerol (n-C18:0) + 1.47766e-05 Sulfoquinovosyldiacylglycerol (n-C18:1) + 1.84708e-05 Sulfoquinovosyldiacylglycerol (n-C18:2) + 0.000118213 Sulfoquinovosyldiacylglycerol (n-C18:3) + 0.000320229 Echinenone → 30 ADP + 30 Phosphate + 0.14358 tRNA(Ala) + 0.0727646 tRNA(Asn) + 0.0742772 tRNA(Asp) + 0.0504848 tRNA(Arg) + 0.0765566 tRNA(Pro) + 0.0160947 tRNA(Cys) + 0.0260067 tRNA(Met) + 0.0695168 tRNA(Gln) + 0.0878717 tRNA-Glu + 0.166772 tRNA(Gly) + 0.118381 tRNA(Ser) + 0.0942921 tRNA(Thr) + 0.0238794 tRNA(His) + 0.0746985 tRNA(Lys) + 0.0354079 tRNA(Tyr) + 0.0488713 tRNA(Phe) + 0.013654 tRNA(Trp) + 0.111643 tRNA(Ile) + 0.164565 tRNA(Leu) + 0.101207 tRNA(Val) in the cytosol. Biomass Formation Dark Phase, no gene assigned.
- ATP + L-Lysine + tRNA(Lys) → PPi + AMP + L-Lysyl-tRNA in the cytosol. Lysyl-tRNA synthetase (EC 6.1.1.6), encoded by PCC7424_0345.
- 30 H2O + 0.01592 NAD + 0.0005083 NADH + 30.1208 ATP + 0.001715 AMP + 1.286e-05 NADP + 0.0007349 NADPH + 0.273906 L-Alanyl-tRNA + 0.138812 Asn-tRNA(Asn) + 0.141698 L-Aspartyl-tRNA(Asp) + 0.01531 UDP-glucose + 0.120776 UTP + 0.033728 TTP + 0.003736 Acetyl-CoA + 0.008573 CoA + 0.0963094 L-Arginyl-tRNA + 0.146046 L-Prolyl-tRNA(Pro) + 0.001041 FAD + 0.001408 Succinyl-CoA + 0.0307037 L-Cysteinyl-tRNA(Cys) + 0.0496129 L-Methionyl-tRNA + 0.001076 10-Formyltetrahydrofolate + 0.074024 GTP + 0.001076 5-10-Methylenetetrahydrofolate + 0.132617 Gln-tRNA(Gln) + 0.167632 L-Glutamyl-tRNA-Glu + 0.318149 Glycyl-tRNA(Gly) + 0.225835 L-Seryl-tRNA(Ser) + 0.17988 L-Threonyl-tRNA(Thr) + 0.0455546 L-Histidyl-tRNA(His) + 0.074024 CTP + 0.000108673 1,2-Diacyl-3-beta-D-galactosyl-sn-glycerol (n-C14) + 2.2416e-05 Digalactosyl-diacylglycerol(n-C14) + 0.000999789 1,2-Diacyl-3-beta-D-galactosyl-sn-glycerol (n-C16) + 0.000206227 Digalactosyl-diacylglycerol(n-C16) + 0.000152142 1,2-Diacyl-3-beta-D-galactosyl-sn-glycerol (n-C16:1) + 3.13824e-05 Digalactosyl-diacylglycerol(n-C16:1) + 2.17345e-05 1,2-Diacyl-3-beta-D-galactosyl-sn-glycerol (n-C18:0) + 4.4832e-06 Digalactosyl-diacylglycerol(n-C18:0) + 8.69382e-05 1,2-Diacyl-3-beta-D-galactosyl-sn-glycerol (n-C18:1) + 1.79328e-05 Digalactosyl-diacylglycerol(n-C18:1) + 0.000108673 1,2-Diacyl-3-beta-D-galactosyl-sn-glycerol (n-C18:2) + 2.2416e-05 Digalactosyl-diacylglycerol(n-C18:2) + 0.000695505 1,2-Diacyl-3-beta-D-galactosyl-sn-glycerol (n-C18:3) + 0.000143462 Digalactosyl-diacylglycerol(n-C18:3) + 2.97684e-05 Phosphatidylglycerol (dioctadec-9-12-dienoyl, n-C18:2) + 0.000190518 Phosphatidylglycerol (dioctadec-9-12-15-trienoyl, n-C18:3) + 2.97684e-05 Phosphatidylglycerol ditetradecanoyl + 0.00027387 Phosphatidylglycerol dihexadecanoyl + 4.16758e-05 Phosphatidylglycerol dihexadec-9-enoyl + 5.95369e-06 Phosphatidylglycerol dioctadecanoyl + 2.38147e-05 Phosphatidylglycerol dioctadec-11-enoyl + 0.142502 L-Lysyl-tRNA + 0.292671 dTDP-rhamnose + 0.00119755 Chlorophyll a + 0.000911914 (3Z)-Phycocyanobilin + 0.033728 dATP + 0.020672 dCTP + 0.020672 dGTP + 0.4114 Glycogen + 0.0675473 L-Tyrosyl-tRNA(Tyr) + 0.0932313 L-Phenylalanyl-tRNA(Phe) + 0.0260477 L-Tryptophanyl-tRNA(Trp) + 0.21298 L-Isoleucyl-tRNA(Ile) + 0.31394 L-Leucyl-tRNA + 0.193071 L-Valyl-tRNA(Val) + 0.000864265 beta-Carotene + 0.000407825 Zeaxanthin + 0.000305639 (3R,2'S)-Myxol 2'-(2,4-di-O-methyl-alpha-L-fucoside) + 0.08798 Cyanophycin dimer + 1.84708e-05 Sulfoquinovosyldiacylglycerol (n-C14:0) + 0.000169931 Sulfoquinovosyldiacylglycerol (n-C16:0) + 2.58591e-05 Sulfoquinovosyldiacylglycerol (n-C16:1) + 3.69415e-06 Sulfoquinovosyldiacylglycerol (n-C18:0) + 1.47766e-05 Sulfoquinovosyldiacylglycerol (n-C18:1) + 1.84708e-05 Sulfoquinovosyldiacylglycerol (n-C18:2) + 0.000118213 Sulfoquinovosyldiacylglycerol (n-C18:3) + 0.000421163 Echinenone → 30 ADP + 30 Phosphate + 0.273906 tRNA(Ala) + 0.138812 tRNA(Asn) + 0.141698 tRNA(Asp) + 0.0963094 tRNA(Arg) + 0.146046 tRNA(Pro) + 0.0307037 tRNA(Cys) + 0.0496129 tRNA(Met) + 0.132617 tRNA(Gln) + 0.167632 tRNA-Glu + 0.318149 tRNA(Gly) + 0.225835 tRNA(Ser) + 0.17988 tRNA(Thr) + 0.0455546 tRNA(His) + 0.142502 tRNA(Lys) + 0.0675473 tRNA(Tyr) + 0.0932313 tRNA(Phe) + 0.0260477 tRNA(Trp) + 0.21298 tRNA(Ile) + 0.31394 tRNA(Leu) + 0.193071 tRNA(Val) in the cytosol. Biomass Formation Dark Phase, no gene assigned.
- 30 H2O + 0.01592 NAD + 0.0005083 NADH + 30.1208 ATP + 0.001715 AMP + 1.286e-05 NADP + 0.0007349 NADPH + 0.14358 L-Alanyl-tRNA + 0.0727646 Asn-tRNA(Asn) + 0.0742772 L-Aspartyl-tRNA(Asp) + 0.01531 UDP-glucose + 0.120776 UTP + 0.033728 TTP + 0.003736 Acetyl-CoA + 0.008573 CoA + 0.0504848 L-Arginyl-tRNA + 0.0765566 L-Prolyl-tRNA(Pro) + 0.001041 FAD + 0.001408 Succinyl-CoA + 0.0160947 L-Cysteinyl-tRNA(Cys) + 0.0260067 L-Methionyl-tRNA + 0.001076 10-Formyltetrahydrofolate + 0.074024 GTP + 0.001076 5-10-Methylenetetrahydrofolate + 0.0695168 Gln-tRNA(Gln) + 0.0878717 L-Glutamyl-tRNA-Glu + 0.166772 Glycyl-tRNA(Gly) + 0.118381 L-Seryl-tRNA(Ser) + 0.0942921 L-Threonyl-tRNA(Thr) + 0.0238794 L-Histidyl-tRNA(His) + 0.074024 CTP + 0.000108673 1,2-Diacyl-3-beta-D-galactosyl-sn-glycerol (n-C14) + 2.2416e-05 Digalactosyl-diacylglycerol(n-C14) + 0.000999789 1,2-Diacyl-3-beta-D-galactosyl-sn-glycerol (n-C16) + 0.000206227 Digalactosyl-diacylglycerol(n-C16) + 0.000152142 1,2-Diacyl-3-beta-D-galactosyl-sn-glycerol (n-C16:1) + 3.13824e-05 Digalactosyl-diacylglycerol(n-C16:1) + 2.17345e-05 1,2-Diacyl-3-beta-D-galactosyl-sn-glycerol (n-C18:0) + 4.4832e-06 Digalactosyl-diacylglycerol(n-C18:0) + 8.69382e-05 1,2-Diacyl-3-beta-D-galactosyl-sn-glycerol (n-C18:1) + 1.79328e-05 Digalactosyl-diacylglycerol(n-C18:1) + 0.000108673 1,2-Diacyl-3-beta-D-galactosyl-sn-glycerol (n-C18:2) + 2.2416e-05 Digalactosyl-diacylglycerol(n-C18:2) + 0.000695505 1,2-Diacyl-3-beta-D-galactosyl-sn-glycerol (n-C18:3) + 0.000143462 Digalactosyl-diacylglycerol(n-C18:3) + 2.97684e-05 Phosphatidylglycerol (dioctadec-9-12-dienoyl, n-C18:2) + 0.000190518 Phosphatidylglycerol (dioctadec-9-12-15-trienoyl, n-C18:3) + 2.97684e-05 Phosphatidylglycerol ditetradecanoyl + 0.00027387 Phosphatidylglycerol dihexadecanoyl + 4.16758e-05 Phosphatidylglycerol dihexadec-9-enoyl + 5.95369e-06 Phosphatidylglycerol dioctadecanoyl + 2.38147e-05 Phosphatidylglycerol dioctadec-11-enoyl + 0.0746985 L-Lysyl-tRNA + 0.292671 dTDP-rhamnose + 0.00102855 Chlorophyll a + 0.000806234 (3Z)-Phycocyanobilin + 0.033728 dATP + 0.020672 dCTP + 0.020672 dGTP + 0.4114 Glycogen + 0.0354079 L-Tyrosyl-tRNA(Tyr) + 0.0488713 L-Phenylalanyl-tRNA(Phe) + 0.013654 L-Tryptophanyl-tRNA(Trp) + 0.111643 L-Isoleucyl-tRNA(Ile) + 0.164565 L-Leucyl-tRNA + 0.101207 L-Valyl-tRNA(Val) + 0.000722704 beta-Carotene + 0.000341026 Zeaxanthin + 0.000255578 (3R,2'S)-Myxol 2'-(2,4-di-O-methyl-alpha-L-fucoside) + 0.08798 Cyanophycin dimer + 1.84708e-05 Sulfoquinovosyldiacylglycerol (n-C14:0) + 0.000169931 Sulfoquinovosyldiacylglycerol (n-C16:0) + 2.58591e-05 Sulfoquinovosyldiacylglycerol (n-C16:1) + 3.69415e-06 Sulfoquinovosyldiacylglycerol (n-C18:0) + 1.47766e-05 Sulfoquinovosyldiacylglycerol (n-C18:1) + 1.84708e-05 Sulfoquinovosyldiacylglycerol (n-C18:2) + 0.000118213 Sulfoquinovosyldiacylglycerol (n-C18:3) + 0.000352179 Echinenone → 30 ADP + 30 Phosphate + 0.14358 tRNA(Ala) + 0.0727646 tRNA(Asn) + 0.0742772 tRNA(Asp) + 0.0504848 tRNA(Arg) + 0.0765566 tRNA(Pro) + 0.0160947 tRNA(Cys) + 0.0260067 tRNA(Met) + 0.0695168 tRNA(Gln) + 0.0878717 tRNA-Glu + 0.166772 tRNA(Gly) + 0.118381 tRNA(Ser) + 0.0942921 tRNA(Thr) + 0.0238794 tRNA(His) + 0.0746985 tRNA(Lys) + 0.0354079 tRNA(Tyr) + 0.0488713 tRNA(Phe) + 0.013654 tRNA(Trp) + 0.111643 tRNA(Ile) + 0.164565 tRNA(Leu) + 0.101207 tRNA(Val) in the cytosol. Biomass Formation Light Phase, no gene assigned.
- 30 H2O + 0.01592 NAD + 0.0005083 NADH + 30.1208 ATP + 0.001715 AMP + 1.286e-05 NADP + 0.0007349 NADPH + 0.273906 L-Alanyl-tRNA + 0.138812 Asn-tRNA(Asn) + 0.141698 L-Aspartyl-tRNA(Asp) + 0.01531 UDP-glucose + 0.120776 UTP + 0.033728 TTP + 0.003736 Acetyl-CoA + 0.008573 CoA + 0.0963094 L-Arginyl-tRNA + 0.146046 L-Prolyl-tRNA(Pro) + 0.001041 FAD + 0.001408 Succinyl-CoA + 0.0307037 L-Cysteinyl-tRNA(Cys) + 0.0496129 L-Methionyl-tRNA + 0.001076 10-Formyltetrahydrofolate + 0.074024 GTP + 0.001076 5-10-Methylenetetrahydrofolate + 0.132617 Gln-tRNA(Gln) + 0.167632 L-Glutamyl-tRNA-Glu + 0.318149 Glycyl-tRNA(Gly) + 0.225835 L-Seryl-tRNA(Ser) + 0.17988 L-Threonyl-tRNA(Thr) + 0.0455546 L-Histidyl-tRNA(His) + 0.074024 CTP + 0.000108673 1,2-Diacyl-3-beta-D-galactosyl-sn-glycerol (n-C14) + 2.2416e-05 Digalactosyl-diacylglycerol(n-C14) + 0.000999789 1,2-Diacyl-3-beta-D-galactosyl-sn-glycerol (n-C16) + 0.000206227 Digalactosyl-diacylglycerol(n-C16) + 0.000152142 1,2-Diacyl-3-beta-D-galactosyl-sn-glycerol (n-C16:1) + 3.13824e-05 Digalactosyl-diacylglycerol(n-C16:1) + 2.17345e-05 1,2-Diacyl-3-beta-D-galactosyl-sn-glycerol (n-C18:0) + 4.4832e-06 Digalactosyl-diacylglycerol(n-C18:0) + 8.69382e-05 1,2-Diacyl-3-beta-D-galactosyl-sn-glycerol (n-C18:1) + 1.79328e-05 Digalactosyl-diacylglycerol(n-C18:1) + 0.000108673 1,2-Diacyl-3-beta-D-galactosyl-sn-glycerol (n-C18:2) + 2.2416e-05 Digalactosyl-diacylglycerol(n-C18:2) + 0.000695505 1,2-Diacyl-3-beta-D-galactosyl-sn-glycerol (n-C18:3) + 0.000143462 Digalactosyl-diacylglycerol(n-C18:3) + 2.97684e-05 Phosphatidylglycerol (dioctadec-9-12-dienoyl, n-C18:2) + 0.000190518 Phosphatidylglycerol (dioctadec-9-12-15-trienoyl, n-C18:3) + 2.97684e-05 Phosphatidylglycerol ditetradecanoyl + 0.00027387 Phosphatidylglycerol dihexadecanoyl + 4.16758e-05 Phosphatidylglycerol dihexadec-9-enoyl + 5.95369e-06 Phosphatidylglycerol dioctadecanoyl + 2.38147e-05 Phosphatidylglycerol dioctadec-11-enoyl + 0.142502 L-Lysyl-tRNA + 0.292671 dTDP-rhamnose + 0.00196981 Chlorophyll a + 0.00144372 (3Z)-Phycocyanobilin + 0.033728 dATP + 0.020672 dCTP + 0.020672 dGTP + 0.4114 Glycogen + 0.0675473 L-Tyrosyl-tRNA(Tyr) + 0.0932313 L-Phenylalanyl-tRNA(Phe) + 0.0260477 L-Tryptophanyl-tRNA(Trp) + 0.21298 L-Isoleucyl-tRNA(Ile) + 0.31394 L-Leucyl-tRNA + 0.193071 L-Valyl-tRNA(Val) + 0.000961122 beta-Carotene + 0.00045353 Zeaxanthin + 0.000339892 (3R,2'S)-Myxol 2'-(2,4-di-O-methyl-alpha-L-fucoside) + 0.08798 Cyanophycin dimer + 1.84708e-05 Sulfoquinovosyldiacylglycerol (n-C14:0) + 0.000169931 Sulfoquinovosyldiacylglycerol (n-C16:0) + 2.58591e-05 Sulfoquinovosyldiacylglycerol (n-C16:1) + 3.69415e-06 Sulfoquinovosyldiacylglycerol (n-C18:0) + 1.47766e-05 Sulfoquinovosyldiacylglycerol (n-C18:1) + 1.84708e-05 Sulfoquinovosyldiacylglycerol (n-C18:2) + 0.000118213 Sulfoquinovosyldiacylglycerol (n-C18:3) + 0.000468362 Echinenone → 30 ADP + 30 Phosphate + 0.273906 tRNA(Ala) + 0.138812 tRNA(Asn) + 0.141698 tRNA(Asp) + 0.0963094 tRNA(Arg) + 0.146046 tRNA(Pro) + 0.0307037 tRNA(Cys) + 0.0496129 tRNA(Met) + 0.132617 tRNA(Gln) + 0.167632 tRNA-Glu + 0.318149 tRNA(Gly) + 0.225835 tRNA(Ser) + 0.17988 tRNA(Thr) + 0.0455546 tRNA(His) + 0.142502 tRNA(Lys) + 0.0675473 tRNA(Tyr) + 0.0932313 tRNA(Phe) + 0.0260477 tRNA(Trp) + 0.21298 tRNA(Ile) + 0.31394 tRNA(Leu) + 0.193071 tRNA(Val) in the cytosol. Biomass Formation Light Phase, no gene assigned.
- H2O + 1,2-ditetradecanoyl-sn-glycerol 3-phosphate → H+ + Phosphate + 1,2-Diacyl-sn-glycerol ditetradecanoyl in the cytosol. Phosphatidate phosphatase (n-C14:0) (EC 3.1.3.4), encoded by PCC7424_0061.
- UDP-galactose + 1,2-Diacyl-sn-glycerol ditetradecanoyl → H+ + UDP + 1,2-Diacyl-3-beta-D-galactosyl-sn-glycerol (n-C14) in the cytosol. Galactosyltransferase (n-C14:0) (EC 2.4.1.6), encoded by PCC7424_2830.
- UDP-galactose + 1,2-Diacyl-3-beta-D-galactosyl-sn-glycerol (n-C14) → UDP + Digalactosyl-diacylglycerol(n-C14) in the cytosol. Digalactosyldiacylglycerol synthase (n-C14:0) (EC 2.4.1.241), encoded by PCC7424_2830.
- ATP + 1,2-Diacyl-sn-glycerol ditetradecanoyl → ADP + 1,2-ditetradecanoyl-sn-glycerol 3-phosphate in the cytosol. diacylglycerol kinase (n-C14:0) (EC 2.7.1.107), encoded by PCC7424_2712.
- H2O + UDP-6-sulfoquinovose + 1,2-Diacyl-sn-glycerol ditetradecanoyl → H+ + UDP + Sulfoquinovosyldiacylglycerol (n-C14:0) in the cytosol. Sulfoquinovosyltransferase (n-C14:0) (EC 2.4.1.-), encoded by PCC7424_4916.
- 1-tetradecanoyl-sn-glycerol 3-phosphate + Myristoyl-CoA → CoA + 1,2-ditetradecanoyl-sn-glycerol 3-phosphate in the cytosol. myristoyl-1-acylglycerol-3-phosphate O-acyltransferase (EC 2.3.1.51), encoded by PCC7424_0458.
- H2O + 1-tetradecanoyl-sn-glycerol 3-phosphate ⇌ H+ + Glycerol-3-phosphate + Myristic acid in the cytosol. Lysophospholipase L1 (2-acylglycerophosphotidate, n-C14:0) (periplasm) (EC 3.1.1.5), encoded by (PCC7424_3691) and (PCC7424_0233).
- Glycerol-3-phosphate + Octadecynoyl-ACP → ACP + 1-octadec-9-12-dienoyl-sn-glycerol 3-phosphate in the cytosol. glycerol-3-phosphate acyltransferase (C18:2) (EC 2.3.1.15), encoded by PCC7424_5082.
- Octadecynoyl-ACP + 1-octadec-9-12-dienoyl-sn-glycerol 3-phosphate → ACP + 1,2-dioctadec-9-12-dienoyl-sn-glycerol 3-phosphate in the cytosol. Linoleoyl-G3P O-acyltransferase (n-C18:2) (EC 2.3.1.51), encoded by PCC7424_0458.
- 1,2-dioctadec-9-12-dienoyl-sn-glycerol 3-phosphate + CTP → PPi + CDP-1,2-dioctadec-9-12-dienoylglycerol in the cytosol. CDP-diacylglycerol synthetase (n-C18:2) (EC 2.7.7.41), encoded by PCC7424_3431.
- Glycerol-3-phosphate + CDP-1,2-dioctadec-9-12-dienoylglycerol → Phosphatidylglycerophosphate (dioctadec-9-12-dienoyl, n-C18:2) + CMP in the cytosol. Phosphatidylglycerol synthase (n-C16:0) (EC 2.7.8.5), encoded by PCC7424_2757.
- H2O + Phosphatidylglycerophosphate (dioctadec-9-12-dienoyl, n-C18:2) → H+ + Phosphate + Phosphatidylglycerol (dioctadec-9-12-dienoyl, n-C18:2) in the cytosol. phosphatidylglycerol phosphate phosphatase (n-C18:2) (EC 3.1.3.27), encoded by PCC7424_3568.
- H2O + 1,2-dioctadec-9-12-dienoyl-sn-glycerol 3-phosphate → H+ + Phosphate + cp_DLiGl in the cytosol. Phosphatidate phosphatase (n-C18:2) (EC 3.1.3.4), encoded by PCC7424_0061.
- ATP + cp_DLiGl → ADP + 1,2-dioctadec-9-12-dienoyl-sn-glycerol 3-phosphate in the cytosol. diacylglycerol kinase (n-C18:2) (EC 2.7.1.107), encoded by PCC7424_2712.
- UDP-galactose + cp_DLiGl → H+ + UDP + 1,2-Diacyl-3-beta-D-galactosyl-sn-glycerol (n-C18:2) in the cytosol. Galactosyltransferase (n-C18:2) (EC 2.4.1.6), encoded by PCC7424_2830.
- UDP-galactose + 1,2-Diacyl-3-beta-D-galactosyl-sn-glycerol (n-C18:2) → UDP + Digalactosyl-diacylglycerol(n-C18:2) in the cytosol. Digalactosyldiacylglycerol synthase (n-C18:2) (EC 2.4.1.241), encoded by PCC7424_2830.
- H2O + UDP-6-sulfoquinovose + cp_DLiGl → H+ + UDP + Sulfoquinovosyldiacylglycerol (n-C18:2) in the cytosol. Sulfoquinovosyltransferase (n-C18:2) (EC 2.4.1.-), encoded by PCC7424_4916.
- Glycerol-3-phosphate + alpha-Linolenoyl-ACP → ACP + 1-octadec-9-12-15-trienoyl-sn-glycerol 3-phosphate in the cytosol. glycerol-3-phosphate acyltransferase (C18:3) (EC 2.3.1.15), encoded by PCC7424_5082.
- alpha-Linolenoyl-ACP + 1-octadec-9-12-15-trienoyl-sn-glycerol 3-phosphate → ACP + 1,2-dioctadec-9-12-15-trienoyl-sn-glycerol 3-phosphate in the cytosol. Linolenoyl-G3P O-acyltransferase (n-C18:3) (EC 2.3.1.51), encoded by PCC7424_0458.
- 1,2-dioctadec-9-12-15-trienoyl-sn-glycerol 3-phosphate + CTP → PPi + CDP-1,2-dioctadec-9-12-15-trienoylglycerol in the cytosol. CDP-diacylglycerol synthetase (n-C18:3) (EC 2.7.7.41), encoded by PCC7424_3431.
- Glycerol-3-phosphate + CDP-1,2-dioctadec-9-12-15-trienoylglycerol → Phosphatidylglycerophosphate (dioctadec-9-12-15-trienoyl, n-C18:3) + CMP in the cytosol. Phosphatidylglycerol synthase (n-C16:0) (EC 2.7.8.5), encoded by PCC7424_2757.
- H2O + Phosphatidylglycerophosphate (dioctadec-9-12-15-trienoyl, n-C18:3) → H+ + Phosphate + Phosphatidylglycerol (dioctadec-9-12-15-trienoyl, n-C18:3) in the cytosol. phosphatidylglycerol phosphate phosphatase (n-C18:3) (EC 3.1.3.27), encoded by PCC7424_3568.
- H2O + 1,2-dioctadec-9-12-15-trienoyl-sn-glycerol 3-phosphate → H+ + Phosphate + cp_DaLGl in the cytosol. Phosphatidate phosphatase (n-C18:3) (EC 3.1.3.4), encoded by PCC7424_0061.
- ATP + cp_DaLGl → ADP + 1,2-dioctadec-9-12-15-trienoyl-sn-glycerol 3-phosphate in the cytosol. diacylglycerol kinase (n-C18:3) (EC 2.7.1.107), encoded by PCC7424_2712.
- UDP-galactose + cp_DaLGl → H+ + UDP + 1,2-Diacyl-3-beta-D-galactosyl-sn-glycerol (n-C18:3) in the cytosol. Galactosyltransferase (n-C18:3) (EC 2.4.1.6), encoded by PCC7424_2830.
- UDP-galactose + 1,2-Diacyl-3-beta-D-galactosyl-sn-glycerol (n-C18:3) → UDP + Digalactosyl-diacylglycerol(n-C18:3) in the cytosol. Digalactosyldiacylglycerol synthase (n-C18:3) (EC 2.4.1.241), encoded by PCC7424_2830.
- H2O + UDP-6-sulfoquinovose + cp_DaLGl → H+ + UDP + Sulfoquinovosyldiacylglycerol (n-C18:3) in the cytosol. Sulfoquinovosyltransferase (n-C18:3) (EC 2.4.1.-), encoded by PCC7424_4916.
- Myristoyl-ACP + Glycerol-3-phosphate → ACP + 1-tetradecanoyl-sn-glycerol 3-phosphate in the cytosol. glycerol-3-phosphate acyltransferase (C14:0) (EC 2.3.1.15), encoded by PCC7424_5082.
- hexadecanoyl-acp + Glycerol-3-phosphate → ACP + 1-hexadecanoyl-sn-glycerol 3-phosphate in the cytosol. glycerol-3-phosphate acyltransferase (C16:0) (EC 2.3.1.15), encoded by PCC7424_5082.
- hexadecanoyl-acp + 1-hexadecanoyl-sn-glycerol 3-phosphate → ACP + 1,2-dihexadecanoyl-sn-glycerol 3-phosphate in the cytosol. 1-hexadecanoyl-sn-glycerol 3-phosphate O-acyltransferase (n-C16:0) (EC 2.3.1.51), encoded by PCC7424_0458.
- CTP + 1,2-dihexadecanoyl-sn-glycerol 3-phosphate → PPi + CDP-1,2-dihexadecanoylglycerol in the cytosol. CDP-diacylglycerol synthetase (n-C16:0) (EC 2.7.7.41), encoded by PCC7424_3431.
- Glycerol-3-phosphate + CDP-1,2-dihexadecanoylglycerol → CMP + Phosphatidylglycerophosphate dihexadecanoyl in the cytosol. Phosphatidylglycerol synthase (n-C16:0) (EC 2.7.8.5), encoded by PCC7424_2757.
- H2O + Phosphatidylglycerophosphate dihexadecanoyl → H+ + Phosphate + Phosphatidylglycerol dihexadecanoyl in the cytosol. phosphatidylglycerol phosphate phosphatase (n-C16:0) (EC 3.1.3.27), encoded by PCC7424_3568.
- H2O + 1,2-dihexadecanoyl-sn-glycerol 3-phosphate → H+ + Phosphate + 1,2-Diacyl-sn-glycerol dihexadecanoyl in the cytosol. Phosphatidate phosphatase (n-C16:0) (EC 3.1.3.4), encoded by PCC7424_0061.
- UDP-galactose + 1,2-Diacyl-sn-glycerol dihexadecanoyl → H+ + UDP + 1,2-Diacyl-3-beta-D-galactosyl-sn-glycerol (n-C16) in the cytosol. Galactosyltransferase (n-C16:0) (EC 2.4.1.6), encoded by PCC7424_2830.
- UDP-galactose + 1,2-Diacyl-3-beta-D-galactosyl-sn-glycerol (n-C16) → UDP + Digalactosyl-diacylglycerol(n-C16) in the cytosol. Digalactosyldiacylglycerol synthase (n-C16:0) (EC 2.4.1.241), encoded by PCC7424_2830.
- ATP + 1,2-Diacyl-sn-glycerol dihexadecanoyl → ADP + 1,2-dihexadecanoyl-sn-glycerol 3-phosphate in the cytosol. diacylglycerol kinase (n-C16:0) (EC 2.7.1.107), encoded by PCC7424_2712.
- H2O + UDP-6-sulfoquinovose + 1,2-Diacyl-sn-glycerol dihexadecanoyl → H+ + UDP + Sulfoquinovosyldiacylglycerol (n-C16:0) in the cytosol. Sulfoquinovosyltransferase (n-C16:0) (EC 2.4.1.-), encoded by PCC7424_4916.
- H2O + 1-hexadecanoyl-sn-glycerol 3-phosphate ⇌ H+ + Glycerol-3-phosphate + Palmitate in the cytosol. Lysophospholipase L1 (2-acylglycerophosphotidate, n-C16:0) (periplasm) (EC 3.1.1.5), encoded by (PCC7424_3691) and (PCC7424_0233).
- Hexadecenoyl-ACP + Glycerol-3-phosphate → ACP + 1-hexadec-9-enoyl-sn-glycerol 3-phosphate in the cytosol. glycerol-3-phosphate acyltransferase (C16:1) (EC 2.3.1.15), encoded by PCC7424_5082.
- H2O + 1-hexadec-9-enoyl-sn-glycerol 3-phosphate ⇌ H+ + Glycerol-3-phosphate + hexadecenoate in the cytosol. Lysophospholipase L1 (2-acylglycerophosphotidate, n-C16:1) (periplasm) (EC 3.1.1.5), encoded by (PCC7424_3691) and (PCC7424_0233).
- Stearoyl-[acyl-carrier protein] + Glycerol-3-phosphate → ACP + 1-octadecanoyl-sn-glycerol 3-phosphate in the cytosol. glycerol-3-phosphate acyltransferase (C18:0) (EC 2.3.1.15), encoded by PCC7424_5082.
- Stearoyl-[acyl-carrier protein] + 1-octadecanoyl-sn-glycerol 3-phosphate → ACP + 1,2-dioctadecanoyl-sn-glycerol 3-phosphate in the cytosol. 1-octadecanoyl-sn-glycerol 3-phosphate O-acyltransferase (n-C18:0) (EC 2.3.1.51), encoded by PCC7424_0458.
- CTP + 1,2-dioctadecanoyl-sn-glycerol 3-phosphate → PPi + CDP-1,2-dioctadecanoylglycerol in the cytosol. CDP-diacylglycerol synthetase (n-C18:0) (EC 2.7.7.41), encoded by PCC7424_3431.
- Glycerol-3-phosphate + CDP-1,2-dioctadecanoylglycerol → CMP + Phosphatidylglycerophosphate dioctadecanoyl in the cytosol. Phosphatidylglycerol synthase (n-C18:0) (EC 2.7.8.5), encoded by PCC7424_2757.
- H2O + Phosphatidylglycerophosphate dioctadecanoyl → H+ + Phosphate + Phosphatidylglycerol dioctadecanoyl in the cytosol. phosphatidylglycerol phosphate phosphatase (n-C18:0) (EC 3.1.3.27), encoded by PCC7424_3568.
- H2O + 1,2-dioctadecanoyl-sn-glycerol 3-phosphate → H+ + Phosphate + 1,2-Diacyl-sn-glycerol dioctadecanoyl in the cytosol. Phosphatidate phosphatase (n-C18:0) (EC 3.1.3.4), encoded by PCC7424_0061.
- UDP-galactose + 1,2-Diacyl-sn-glycerol dioctadecanoyl → H+ + UDP + 1,2-Diacyl-3-beta-D-galactosyl-sn-glycerol (n-C18:0) in the cytosol. Galactosyltransferase (n-C18:0) (EC 2.4.1.6), encoded by PCC7424_2830.
- UDP-galactose + 1,2-Diacyl-3-beta-D-galactosyl-sn-glycerol (n-C18:0) → UDP + Digalactosyl-diacylglycerol(n-C18:0) in the cytosol. Digalactosyldiacylglycerol synthase (n-C18:0) (EC 2.4.1.241), encoded by PCC7424_2830.
- ATP + 1,2-Diacyl-sn-glycerol dioctadecanoyl → ADP + 1,2-dioctadecanoyl-sn-glycerol 3-phosphate in the cytosol. diacylglycerol kinase (n-C18:0) (EC 2.7.1.107), encoded by PCC7424_2712.
- H2O + UDP-6-sulfoquinovose + 1,2-Diacyl-sn-glycerol dioctadecanoyl → H+ + UDP + Sulfoquinovosyldiacylglycerol (n-C18:0) in the cytosol. Sulfoquinovosyltransferase (n-C18:0) (EC 2.4.1.-), encoded by PCC7424_4916.
- H2O + 1-octadecanoyl-sn-glycerol 3-phosphate ⇌ H+ + Glycerol-3-phosphate + ocdca in the cytosol. Lysophospholipase L1 (2-acylglycerophosphotidate, n-C18:0) (periplasm) (EC 3.1.1.5), encoded by (PCC7424_3691) and (PCC7424_0233).
- Octadecenoyl-ACP + Glycerol-3-phosphate → ACP + 1-octadec-11-enoyl-sn-glycerol 3-phosphate in the cytosol. glycerol-3-phosphate acyltransferase (C18:1) (EC 2.3.1.15), encoded by PCC7424_5082.
- Octadecenoyl-ACP + 1-octadec-11-enoyl-sn-glycerol 3-phosphate → ACP + 1,2-dioctadec-11-enoyl-sn-glycerol 3-phosphate in the cytosol. 1-octadec-7-enoyl-sn-glycerol 3-phosphate O-acyltransferase (n-C18:1) (EC 2.3.1.51), encoded by PCC7424_0458.
- CTP + 1,2-dioctadec-11-enoyl-sn-glycerol 3-phosphate → PPi + CDP-1,2-dioctadec-11-enoylglycerol in the cytosol. CDP-diacylglycerol synthetase (n-C18:1) (EC 2.7.7.41), encoded by PCC7424_3431.
- Glycerol-3-phosphate + CDP-1,2-dioctadec-11-enoylglycerol → CMP + Phosphatidylglycerophosphate dioctadec-11-enoyl in the cytosol. Phosphatidylglycerol synthase (n-C18:1) (EC 2.7.8.5), encoded by PCC7424_2757.
- H2O + Phosphatidylglycerophosphate dioctadec-11-enoyl → H+ + Phosphate + Phosphatidylglycerol dioctadec-11-enoyl in the cytosol. phosphatidylglycerol phosphate phosphatase (n-C18:1) (EC 3.1.3.27), encoded by PCC7424_3568.
- H2O + 1,2-dioctadec-11-enoyl-sn-glycerol 3-phosphate → H+ + Phosphate + 1,2-Diacyl-sn-glycerol dioctadec-11-enoyl in the cytosol. Phosphatidate phosphatase (n-C18:1) (EC 3.1.3.4), encoded by PCC7424_0061.
- UDP-galactose + 1,2-Diacyl-sn-glycerol dioctadec-11-enoyl → H+ + UDP + 1,2-Diacyl-3-beta-D-galactosyl-sn-glycerol (n-C18:1) in the cytosol. Galactosyltransferase (n-C18:1) (EC 2.4.1.6), encoded by PCC7424_2830.
- UDP-galactose + 1,2-Diacyl-3-beta-D-galactosyl-sn-glycerol (n-C18:1) → UDP + Digalactosyl-diacylglycerol(n-C18:1) in the cytosol. Digalactosyldiacylglycerol synthase (n-C18:1) (EC 2.4.1.241), encoded by PCC7424_2830.
- ATP + 1,2-Diacyl-sn-glycerol dioctadec-11-enoyl → ADP + 1,2-dioctadec-11-enoyl-sn-glycerol 3-phosphate in the cytosol. diacylglycerol kinase (n-C18:1) (EC 2.7.1.107), encoded by PCC7424_2712.
- H2O + UDP-6-sulfoquinovose + 1,2-Diacyl-sn-glycerol dioctadec-11-enoyl → H+ + UDP + Sulfoquinovosyldiacylglycerol (n-C18:1) in the cytosol. Sulfoquinovosyltransferase (n-C18:1) (EC 2.4.1.-), encoded by PCC7424_4916.
- H2O + 1-octadec-11-enoyl-sn-glycerol 3-phosphate ⇌ H+ + Glycerol-3-phosphate + octadecenoate in the cytosol. Lysophospholipase L1 (2-acylglycerophosphotidate, n-C18:1) (periplasm) (EC 3.1.1.5), encoded by (PCC7424_3691) and (PCC7424_0233).
- Glycerol-3-phosphate + CDP-1,2-dihexadec-9-enoylglycerol → CMP + Phosphatidylglycerophosphate dihexadec-9-enoyl in the cytosol. Phosphatidylglycerol synthase (n-C16:1) (EC 2.7.8.5), encoded by PCC7424_2757.
- H2O + Phosphatidylglycerophosphate dihexadec-9-enoyl → H+ + Phosphate + Phosphatidylglycerol dihexadec-9-enoyl in the cytosol. phosphatidylglycerol phosphate phosphatase (n-C16:1) (EC 3.1.3.27), encoded by PCC7424_3568.
- H2O + 1-dodecanoyl-sn-glycerol 3-phosphate ⇌ H+ + Glycerol-3-phosphate + ddca in the cytosol. Lysophospholipase L1 (2-acylglycerophosphotidate, n-C12:0) (periplasm) (EC 3.1.1.5), encoded by (PCC7424_3691) and (PCC7424_0233).
- H2O + 2-dodecanoyl-sn-glycerol 3-phosphate ⇌ H+ + Glycerol-3-phosphate + ddca in the cytosol. Lysophospholipase L2 (2-acylglycerophosphotidate, n-C12:0) (EC 3.1.1.5), encoded by (PCC7424_3691) and (PCC7424_0233).
- H2O + 2-tetradecanoyl-sn-glycerol 3-phosphate ⇌ H+ + Glycerol-3-phosphate + Myristic acid in the cytosol. Lysophospholipase L2 (2-acylglycerophosphotidate, n-C14:0) (EC 3.1.1.5), encoded by (PCC7424_3691) and (PCC7424_0233).
- H2O + 2-hexadecanoyl-sn-glycerol 3-phosphate ⇌ H+ + Glycerol-3-phosphate + Palmitate in the cytosol. Lysophospholipase L2 (2-acylglycerophosphotidate, n-C16:0) (EC 3.1.1.5), encoded by (PCC7424_3691) and (PCC7424_0233).
- H2O + 2-hexadec-9-enoyl-sn-glycerol 3-phosphate ⇌ H+ + Glycerol-3-phosphate + hexadecenoate in the cytosol. Lysophospholipase L2 (2-acylglycerophosphotidate, n-C16:1) (EC 3.1.1.5), encoded by (PCC7424_3691) and (PCC7424_0233).
- H2O + 2-octadecanoyl-sn-glycerol 3-phosphate ⇌ H+ + Glycerol-3-phosphate + ocdca in the cytosol. Lysophospholipase L2 (2-acylglycerophosphotidate, n-C18:0) (EC 3.1.1.5), encoded by (PCC7424_3691) and (PCC7424_0233).
- H2O + 2-octadec-11-enoyl-sn-glycerol 3-phosphate ⇌ H+ + Glycerol-3-phosphate + octadecenoate in the cytosol. Lysophospholipase L2 (2-acylglycerophosphotidate, n-C18:1) (EC 3.1.1.5), encoded by (PCC7424_3691) and (PCC7424_0233).
- H2O + L-2-Lysophosphatidylethanolamine ⇌ H+ + Glycerophosphoethanolamine + octadecenoate in the cytosol. Lysophospholipase L1 (2-acylglycerophosphoethanolamine, n-C18:1) (periplasm) (EC 3.1.1.5), encoded by (PCC7424_3691) and (PCC7424_0233).
- H2O + 1-Acyl-sn-glycero-3-phosphoethanolamine dodecanoyl ⇌ H+ + Glycerophosphoethanolamine + ddca in the cytosol. Lysophospholipase L1 (2-acylglycerophosphoethanolamine, n-C12:0) (periplasm) (EC 3.1.1.5), encoded by (PCC7424_3691) and (PCC7424_0233).
- H2O + 1-Acyl-sn-glycero-3-phosphoethanolamine tetradecanoyl ⇌ H+ + Glycerophosphoethanolamine + Myristic acid in the cytosol. Lysophospholipase L1 (2-acylglycerophosphoethanolamine, n-C14:0) (periplasm) (EC 3.1.1.5), encoded by (PCC7424_3691) and (PCC7424_0233).
- H2O + 1-Acyl-sn-glycero-3-phosphoethanolamine tetradec-7-enoyl ⇌ H+ + Glycerophosphoethanolamine + tetradecenoate in the cytosol. Lysophospholipase L1 (2-acylglycerophosphoethanolamine, n-C14:1) (periplasm) (EC 3.1.1.5), encoded by (PCC7424_3691) and (PCC7424_0233).
- H2O + 1-Acyl-sn-glycero-3-phosphoethanolamine hexadecanoyl ⇌ H+ + Glycerophosphoethanolamine + Palmitate in the cytosol. Lysophospholipase L1 (2-acylglycerophosphoethanolamine, n-C16:0) (periplasm) (EC 3.1.1.5), encoded by (PCC7424_3691) and (PCC7424_0233).
- H2O + 1-Acyl-sn-glycero-3-phosphoglycerol hexadecanoyl ⇌ H+ + Palmitate + Glycerophosphoglycerol in the cytosol. Lysophospholipase L1 (2-acylglycerophosphoglycerol, n-C16:0) (periplasm) (EC 3.1.1.5), encoded by (PCC7424_3691) and (PCC7424_0233).
- H2O + 2-Acyl-sn-glycero-3-phosphoethanolamine (n-C16:0) ⇌ H+ + Glycerophosphoethanolamine + Palmitate in the cytosol. Lysophospholipase L2 (2-acylglycerophosphoethanolamine, n-C16:0) (EC 3.1.1.5), encoded by (PCC7424_3691) and (PCC7424_0233).
- H2O + 2-Acyl-sn-glycero-3-phosphoglycerol hexadecanoyl ⇌ H+ + Palmitate + Glycerophosphoglycerol in the cytosol. Lysophospholipase L2 (2-acylglycerophosphoglycerol, n-C16:0) (EC 3.1.1.5), encoded by (PCC7424_3691) and (PCC7424_0233).
- H2O + 1-Acyl-sn-glycero-3-phosphoglycerol dodecanoyl ⇌ H+ + ddca + Glycerophosphoglycerol in the cytosol. Lysophospholipase L1 (2-acylglycerophosphoglycerol, n-C12:0) (periplasm) (EC 3.1.1.5), encoded by (PCC7424_3691) and (PCC7424_0233).
- H2O + 2-Acyl-sn-glycero-3-phosphoethanolamine dodecanoyl ⇌ H+ + Glycerophosphoethanolamine + ddca in the cytosol. Lysophospholipase L2 (2-acylglycerophosphoethanolamine, n-C12:0) (EC 3.1.1.5), encoded by (PCC7424_3691) and (PCC7424_0233).
- H2O + 1-Acyl-sn-glycero-3-phosphoethanolamine hexadec-9-enoyl ⇌ H+ + Glycerophosphoethanolamine + hexadecenoate in the cytosol. Lysophospholipase L1 (2-acylglycerophosphoethanolamine, n-C16:1) (periplasm) (EC 3.1.1.5), encoded by (PCC7424_3691) and (PCC7424_0233).
- H2O + 2-Acyl-sn-glycero-3-phosphoethanolamine tetradecanoyl ⇌ H+ + Glycerophosphoethanolamine + Myristic acid in the cytosol. Lysophospholipase L2 (2-acylglycerophosphoethanolamine, n-C14:0) (EC 3.1.1.5), encoded by (PCC7424_3691) and (PCC7424_0233).
- H2O + 2-Acyl-sn-glycero-3-phosphoethanolamine hexadec-9-enoyl ⇌ H+ + Glycerophosphoethanolamine + hexadecenoate in the cytosol. Lysophospholipase L2 (2-acylglycerophosphoethanolamine, n-C16:1) (EC 3.1.1.5), encoded by (PCC7424_3691) and (PCC7424_0233).
- H2O + 2-Acyl-sn-glycero-3-phosphoethanolamine (n-C18:0) ⇌ H+ + Glycerophosphoethanolamine + ocdca in the cytosol. Lysophospholipase L2 (2-acylglycerophosphoethanolamine, n-C18:0) (EC 3.1.1.5), encoded by (PCC7424_3691) and (PCC7424_0233).
- H2O + 2-Acyl-sn-glycero-3-phosphoethanolamine octadec-11-enoyl ⇌ H+ + Glycerophosphoethanolamine + octadecenoate in the cytosol. Lysophospholipase L2 (2-acylglycerophosphoethanolamine, n-C18:1) (EC 3.1.1.5), encoded by (PCC7424_3691) and (PCC7424_0233).
- H2O + 1-Acyl-sn-glycero-3-phosphoglycerol octadec-11-enoyl ⇌ H+ + octadecenoate + Glycerophosphoglycerol in the cytosol. Lysophospholipase L1 (2-acylglycerophosphoglycerol, n-C18:1) (periplasm) (EC 3.1.1.5), encoded by (PCC7424_3691) and (PCC7424_0233).
- H2O + 1-Acyl-sn-glycero-3-phosphoglycerol tetradecanoyl ⇌ H+ + Myristic acid + Glycerophosphoglycerol in the cytosol. Lysophospholipase L1 (2-acylglycerophosphoglycerol, n-C14:0) (periplasm) (EC 3.1.1.5), encoded by (PCC7424_3691) and (PCC7424_0233).
- H2O + 1-Acyl-sn-glycero-3-phosphoglycerol tetradec-7-enoyl ⇌ H+ + tetradecenoate + Glycerophosphoglycerol in the cytosol. Lysophospholipase L1 (2-acylglycerophosphoglycerol, n-C14:1) (periplasm) (EC 3.1.1.5), encoded by (PCC7424_3691) and (PCC7424_0233).
- H2O + 1-Acyl-sn-glycero-3-phosphoglycerol hexadec-9-enoyl ⇌ H+ + hexadecenoate + Glycerophosphoglycerol in the cytosol. Lysophospholipase L1 (2-acylglycerophosphoglycerol, n-C16:1) (periplasm) (EC 3.1.1.5), encoded by (PCC7424_3691) and (PCC7424_0233).
- H2O + 1-Acyl-sn-glycero-3-phosphoglycerol octadecanoyl ⇌ H+ + ocdca + Glycerophosphoglycerol in the cytosol. Lysophospholipase L1 (2-acylglycerophosphoglycerol, n-C18:0) (periplasm) (EC 3.1.1.5), encoded by (PCC7424_3691) and (PCC7424_0233).